GUT1, glycerol kinase (Saccharomyces cerevisiae S288c)
======================================================

Lipid-related gene in the LIPID MAPS Proteome Database (LMP007001). Gene ID 856353. UniProt P32190.

Synonyms: -
Alternate names: glycerol kinase
EC Number: 2.7.1.30
Catalytic Activity: ATP + glycerol = ADP + sn-glycerol 3- phosphate.
Pathway: Polyol metabolism; glycerol degradation via glycerol kinase pathway; sn-glycerol 3-phosphate from glycerol: step 1/1.
Similarity: Belongs to the FGGY kinase family. {ECO:0000305}.
KEGG pathways: Glycerolipid metabolism; Metabolic pathways
GO function: ATP binding (IEA); glycerol kinase activity (IMP)
GO process: glycerol-3-phosphate metabolic process (IEA); glycerol catabolic process (IEA); glycerol metabolic process (TAS)
GO component: mitochondrion (IDA)
Domains: Carbohydrate kinase, FGGY, C-terminal; Carbohydrate kinase, FGGY, N-terminal; Carbohydrate kinase, FGGY, conserved site; Glycerol kinase